PRKCH (Homo sapiens): relations recorded in Comparative Toxicogenomics Database
This database curates links between chemicals and genes. Its gene-to-gene pairs are inferred by rule, often only because both genes are linked to the same chemical, so the cited papers may not show a direct effect.

PRKCH changes the state of RPS6.
PRKCH controls expression of IVL.
PRKCH has its expression controlled by NOG [PMID 27188386]; TGFB1 [PMID 30165855].
PRKCH is affected by (-)-epigallocatechin 3-gallate [PMID 22079256]; 1-nitropyrene [PMID 19041380]; 17beta-estradiol [PMID 30165855]; 17beta-hydroxy-5alpha-androstan-3-one [PMID 29581250]; 2,3,7,8-tetrachlorodibenzodioxine [PMID 23152189]; 2-palmitoylglycerol [PMID 37199045]; 4,4'-sulfonyldiphenol [PMID 25912373, 30951980, 31601247]; Aflatoxin B2 alpha [PMID 30157460]; Arsenic Trioxide [PMID 20458559]; CGP 52608 [PMID 28238834]; Delta(9)-tetrahydrocannabinol [PMID 29691375]; FR900359 [PMID 37730182]; N(alpha)-methyl-L-tryptophan [PMID 31054353]; aflatoxin B1 [PMID 30157460]; all-trans-retinoic acid [PMID 17431108]; aristolochic acid A [PMID 33212167]; atrazine [PMID 22378314]; benzene [PMID 20036648]; benzo[a]pyrene [PMID 27901495]; benzo[e]pyrene [PMID 30157460]; bis(2-ethylhexyl) phthalate [PMID 31163220]; bisphenol A [PMID 22576693, 26063408, 27685785, 30826544, 31601247, 34585602]; cobalt dichloride [PMID 19320972, 24386269]; coumarin [PMID 35688186]; coumestrol [PMID 19167446].
PRKCH is affected by curcumin [PMID 17148446]; dorsomorphin [PMID 27188386]; doxorubicin [PMID 29803840]; entinostat [PMID 26272509, 27188386]; fulvestrant [PMID 31601247]; gallic acid [PMID 34408198]; hydrogen peroxide [PMID 20044591]; indometacin [PMID 10702201]; mercury dibromide [PMID 26272509, 27188386]; methapyrilene [PMID 30157460]; p-chloromercuribenzoic acid [PMID 26272509, 27188386]; panobinostat [PMID 26272509, 27188386]; paracetamol [PMID 17093179]; pesticide [PMID 28396702]; phenylmercury acetate [PMID 26272509, 27188386]; phorbol 13-acetate 12-myristate [PMID 16832347]; potassium chromate [PMID 22079256]; propanal [PMID 26079696]; sunitinib [PMID 31533062]; tert-butyl hydroperoxide [PMID 15336504]; thapsigargin [PMID 22378314, 29453283]; trichostatin A [PMID 24935251, 26272509, 27188386]; triclosan [PMID 30510588]; tunicamycin [PMID 22378314, 29453283]; valproic acid [PMID 23179753, 24383497, 24935251, 25979313, 26272509, 27188386 and 2 more].
PRKCH is affected by vorinostat [PMID 26272509, 27188386].
PRKCH is in a complex with RORA.